A KEGG ortholog group

## Reactions catalysed
- ent-Copalyl diphosphate <=> (+)-Sandaracopimaradiene + Diphosphate (R09120)
- 9alpha-Copalyl diphosphate <=> (12E)-9alpha-Labda-8(17),12,14-triene + Diphosphate (R09899)

## Pathways
- Diterpenoid biosynthesis (map00904)
- Biosynthesis of secondary metabolites (map01110)

## Functional classification
- Enzymes > 4. Lyases > 4.2  Carbon-oxygen lyases > 4.2.3  Acting on phosphates > 4.2.3.29  ent-sandaracopimaradiene synthase
- Enzymes > 4. Lyases > 4.2  Carbon-oxygen lyases > 4.2.3  Acting on phosphates > 4.2.3.99  labdatriene synthase

The ortholog described above: ent-sandaracopimaradiene/labdatriene synthase
KEGG ortholog K14037
Symbol: KSL10
EC: 4.2.3.29, 4.2.3.99

## Genes in model organisms
- Oryza sativa japonica (Japanese rice): KS10

## Cross-references
- GO: 0034280

## References
- Otomo K et al. Diterpene cyclases responsible for the biosynthesis of phytoalexins, momilactones A, B, and oryzalexins A-F in rice. Biosci Biotechnol Biochem 68:2001-6 (2004) doi:10.1271/bbb.68.2001
- Yajima A et al. Asymmetric total synthesis of ent-sandaracopimaradiene, a biosynthetic intermediate of oryzalexins. Biosci Biotechnol Biochem 71:2822-9 (2007) doi:10.1271/bbb.70468
- Morrone D et al. Evident and latent plasticity across the rice diterpene synthase family with potential implications for the evolution of diterpenoid metabolism in the cereals. Biochem J 435:589-95 (2011) doi:10.1042/BJ20101429
